An enzyme class
Reactions measured:
- ATP + Glycine + tRNA(Gly) <-> Diphosphate + AMP + Glycyl-tRNA(Gly)

EC 6.1.1.14, glycine---tRNA ligase (SABIO-RK enzyme)
Other names: glycine:tRNAGly ligase (AMP-forming); glycyl-tRNA synthetase; glycyl-transfer ribonucleate synthetase; glycyl-transfer RNA synthetase; glycyl-transfer ribonucleic acid synthetase; glycyl translase
Class: Ligases > Forming carbon-oxygen bonds > Ligases forming aminoacyl-tRNA and related compounds